superpathway of thiosulfate metabolism (Desulfovibrio sulfodismutans)

Source: MetaCyc pathway diagram

Identifier: PWY-5306

Processes:
1. sulfate + ATP + H+ <=> APS + diphosphate
   catalysed by: sulfate adenylyltransferase; Sat; assimilatory sulfate adenylyltransferase (CysD, CysN); sulfate adenylyltransferase (CysD, CysN); APS4; 3'-phosphoadenosine 5'-phosphosulfate synthase 1; 3'-phosphoadenosine 5'-phosphosulfate synthase 2; APS3; Met3 (needs or is activated by Mg2+) (inhibited by hydrogen sulfide, AMP, APS); ATP sulfurylase [chloroplast]
2. A(H2) + APS <=> 2 H+ + sulfite + AMP + A
   catalysed by: dissimilatory adenylyl-sulfate reductase (AprA, AprB, AprM); adenylylsulfate reductase (AprA, AprB); adenylylsulfate reductase; adenylylsulfate reductase (adenylylsulfate reductase β subunit, adenylylsulfate reductase α subunit); adenylylsulfate reductase (adenylylsulfate reductase α subunit, adenylylsulfate reductase β subunit, adenylylsulfate reductase α subunit); APS reductase (AprA, AprB)
3. 3 H2O + A + a [DsrC]-trisulfide => a [DsrC protein]-dithiol + 2 H+ + A(H2) + sulfite
   catalysed by: dissimilatory sulfite reductase (AsrA, AsrB); dissimilatory sulfite reductase; dissimilatory sulfite reductase (DsrB, DsrA)
4. a [DsrC]-trisulfide + 2 an electron-transfer quinol => hydrogen sulfide + 2 an electron-transfer quinone + a [DsrC protein]-dithiol
   catalysed by: DsrK
5. 2 a thiol + thiosulfate => a disulfide + sulfite + hydrogen sulfide + H+
   catalysed by: thiosulfate—thiol sulfurtransferase [mitochondrial matrix]
